sphing-4-enine-phosphocholine + H2O = sphing-4-enine 1-phosphate + choline + H(+)
Rhea reaction RHEA:38919

Left side:
- sphing-4-enine-phosphocholine [sphingosine-1-phosphocholine(1+)]: CHEBI:58906; formula C23H50N2O5P, charge 1; SMILES CCCCCCCCCCCCC/C=C/[C@@H](O)[C@@H]([NH3+])COP(=O)([O-])OCC[N+](C)(C)C
- H2O [water]: CHEBI:15377; formula H2O, charge 0; SMILES O
Right side:
- sphing-4-enine 1-phosphate [sphingosine 1-phosphate(1−)]: CHEBI:60119; formula C18H37NO5P, charge -1; SMILES CCCCCCCCCCCCC/C=C/[C@@H](O)[C@@H]([NH3+])COP(=O)([O-])[O-]
- choline: CHEBI:15354; formula C5H14NO, charge 1; SMILES C[N+](C)(C)CCO
- H(+) [hydron]: CHEBI:15378; formula H, charge 1; SMILES [H+]
Reaction SMILES (left to right): CCCCCCCCCCCCC/C=C/[C@@H](O)[C@@H]([NH3+])COP(=O)([O-])OCC[N+](C)(C)C.[H]O[H]>>CCCCCCCCCCCCC/C=C/[C@@H](O)[C@@H]([NH3+])COP(=O)([O-])[O-].C[N+](C)(C)CCO.[H+]
Status: approved, chemically balanced.

Enzymes curated in Swiss-Prot (4 proteins, 4 organisms):
- Homo sapiens (Human): ENPP2, Autotaxin (Q13822; physiological direction left-to-right; experimental; PMID:14500380)
- Bos taurus (Bovine): ENPP2, Autotaxin (A1A4K5; physiological direction left-to-right; by similarity)
- Mus musculus (Mouse): Enpp2, Autotaxin (Q9R1E6; physiological direction left-to-right; by similarity)
- Rattus norvegicus (Rat): Enpp2, Autotaxin (Q64610; physiological direction left-to-right; by similarity)

Literature: PMID:14500380
